3-O-[beta-D-GalNAc-(1->3)-beta-D-GlcNAc-(1->4)-(O-6-P-alpha-D-Man)]-Thr-[protein] + CDP-L-ribitol = 3-O-[Rib-ol-P-3-beta-D-GalNAc-(1->3)-beta-D-GlcNAc-(1->4)-(O-6-P-alpha-D-Man)]-Thr-[protein] + CMP + H(+)
Rhea reaction RHEA:36551

Left side:
- 3-O-[beta-D-GalNAc-(1->3)-beta-D-GlcNAc-(1->4)-(O-6-P-alpha-D-Man)]-Thr-[protein]: GENERIC:13309; reactive part N-acetyl-beta-D-galactosaminyl-(1->3)-N-acetyl-beta-D-glucosaminyl-(1->4)-6-O-phospho-alpha-D-mannosyl-L-threonine residue (CHEBI:136710)
- CDP-L-ribitol [CDP-ribitol(2−)]: CHEBI:57608; formula C14H23N3O15P2, charge -2; SMILES Nc1ccn([C@@H]2O[C@H](COP(=O)([O-])OP(=O)([O-])OC[C@@H](O)[C@@H](O)[C@@H](O)CO)[C@@H](O)[C@H]2O)c(=O)n1
Right side:
- 3-O-[Rib-ol-P-3-beta-D-GalNAc-(1->3)-beta-D-GlcNAc-(1->4)-(O-6-P-alpha-D-Man)]-Thr-[protein]: GENERIC:17480; reactive part 3-O-[D-ribitylphospho-3-N-acetyl-beta-D-galactosaminyl-(1->3)-N-acetyl-beta-D-glucosaminyl-(1->4)-O-6-phospho-alpha-D-mannosyl]-L-threonine residue (CHEBI:177331)
- CMP [cytidine 5'-monophosphate(2−)]: CHEBI:60377; formula C9H12N3O8P, charge -2; SMILES Nc1ccn([C@@H]2O[C@H](COP(=O)([O-])[O-])[C@@H](O)[C@H]2O)c(=O)n1
- H(+) [hydron]: CHEBI:15378; formula H, charge 1; SMILES [H+]
Reaction SMILES (left to right): *N[C@H](C(*)=O)[C@@H](C)O[C@H]1O[C@H](COP(=O)([O-])[O-])[C@@H](O[C@@H]2O[C@H](CO)[C@@H](O)[C@H](O[C@@H]3O[C@H](CO)[C@H](O)[C@H](O)[C@H]3NC(C)=O)[C@H]2NC(C)=O)[C@H](O)[C@@H]1O.NC1=NC(=O)N([C@@H]2O[C@H](COP(=O)([O-])OP(=O)([O-])OC[C@@H](O)[C@@H](O)[C@@H](O)CO)[C@@H](O)[C@H]2O)C=C1>>*N[C@H](C(*)=O)[C@@H](C)O[C@H]1O[C@H](COP(=O)([O-])[O-])[C@@H](O[C@@H]2O[C@H](CO)[C@@H](O)[C@H](O[C@@H]3O[C@H](CO)[C@H](O)[C@H](OP(=O)([O-])OC[C@@H](O)[C@@H](O)[C@@H](O)CO)[C@H]3NC(C)=O)[C@H]2NC(C)=O)[C@H](O)[C@@H]1O.NC1=NC(=O)N([C@@H]2O[C@H](COP(=O)([O-])[O-])[C@@H](O)[C@H]2O)C=C1.[H+]
Status: approved, chemically balanced.
Cross-references: MetaCyc RXN-19400; KEGG R12294

Enzymes curated in Swiss-Prot (3 proteins, 3 organisms):
- Homo sapiens (Human): FKTN, Ribitol-5-phosphate transferase FKTN (O75072; physiological direction left-to-right; experimental; PMID:26923585, PMID:29477842)
- Macaca fascicularis (Crab-eating macaque) (Cynomolgus monkey): FKTN, Ribitol-5-phosphate transferase FKTN (Q60HG0; physiological direction left-to-right; by similarity)
- Mus musculus (Mouse): Fktn, Ribitol-5-phosphate transferase FKTN (Q8R507; physiological direction left-to-right; by similarity)

Literature: PMID:26923585
